7,9,12-Decaketide intermediate 3 <=> UWM6
KEGG reaction R09340

[Equation]
7,9,12-Decaketide intermediate 3 <=> UWM6

[Compounds]
* 7,9,12-Decaketide intermediate 3 (C18332, C20H19O8SR)
* UWM6 (C18678, C19H18O6)

[Substrate-product pairs]
* 7,9,12-Decaketide intermediate 3 / UWM6 (RC02513)

[Pathways]
* Biosynthesis of type II polyketide products (map01057)
* Biosynthesis of secondary metabolites (map01110)

[Orthologs]
* cyclase (jadI, K15926)

[Comment]
* cyclase
